6-(2-Amino-2-carboxyethyl)-7,8-dioxo-1,2,3,4,7,8-hexahydroquinoline- 2,4-dicarboxylate (cpd16330) in ModelSEED biochemistry

formula C14H12N2O8, charge -2, mass 336.0; SMILES [NH3+]C(C=c1cc2c(c(O)c1O)=NC(C(=O)[O-])CC2C(=O)[O-])C(=O)[O-]; InChIKey KUPXGUZHYSCMDO-UHFFFAOYSA-L

Synonyms: 6-(2-Amino-2-carboxyethyl)-7,8-dioxo-1,2,3,4,7,8-hexahydroquinoline- 2,4-dicarboxylic acid; 6-(2-Amino-2-carboxyethyl)-7,8-dioxo-1,2,3,4,7,8-hexahydroquinoline-2,4-dicarboxylate; 6-(2-Amino-2-carboxyethyl)-7,8-dioxo-1,2,3,4,7,8-hexahydroquinoline-2,4-dicarboxylic acid; 6-(2-amino-2-carboxyethyl)-7,8-dioxo-1,2,3,4,5,6,7,8-octahydroquinoline 2,4-dicarboxylate; 6-(2-amino-2-carboxyethyl)-7,8-dioxo-1,2,3,4,7,8-hexahydroquinoline 2,4-dicarboxylate; 6-(2-amino-2-carboxyethyl)-7,8-dioxo-1,2,3,4,7,8-hexahydroquinoline-2,4-dicarboxylate; 6-(2-azaniumyl-2-carboxylatoethyl)-7,8-dioxo-1,2,3,4,7,8-hexahydroquinoline-2,4-dicarboxylate

KEGG C15599; MetaCyc CPD-7244; ChEBI 58778

Formed in:
- Acceptor + 3a-(2-amino-2-carboxyethyl)-4,5-dioxo-4,5,6,7,8,9-hexahydroquinoline-7,9-dicarboxylate <=> 6-(2-Amino-2-carboxyethyl)-7,8-dioxo-1,2,3,4,7,8-hexahydroquinoline- 2,4-dicarboxylate + Donor-H2 (rxn42117)
Consumed in:
- 3 O2 + 6-(2-Amino-2-carboxyethyl)-7,8-dioxo-1,2,3,4,7,8-hexahydroquinoline- 2,4-dicarboxylate => 2 H2O + 2 H2O2 + H+ + Pyrroloquinoline-quinone (rxn11680, EC 1.3.3.11)
- 3 O2 + H+ + 6-(2-Amino-2-carboxyethyl)-7,8-dioxo-1,2,3,4,7,8-hexahydroquinoline- 2,4-dicarboxylate => 2 H2O + 2 H2O2 + 2,4,6-tricarboxylic-pyrrolo[2,3-5,6]quinoline 8,9-quinone (rxn17225, EC 1.3.3.11)